Guaiacol
organism not stated, Comparative Toxicogenomics Database, MeSH D006139

Interactions in context:
- COMT protein results in increased abundance of Guaiacol (PMID 24141029)
- [COMT protein results in increased methylation of catechol] which results in increased abundance of Guaiacol (PMID 24141029)
- TYR protein results in increased oxidation of Guaiacol (PMID 19944085)
